MNXR132803: (S)-mandelate dehydrogenase

Reaction: FMNH2 (MNXM1107623) + 2 H(+) (MNXM1) + O2 (MNXM735438) = FMN (MNXM1364147) + H2O2 (MNXM732620)
Mass and charge balanced.
EC numbers: 1.1.99.31 ((S)-mandelate dehydrogenase)

The same reaction in each source database:
- SABIO-RK 6593: O2 + Reduced FMN = Riboflavin-5-phosphate + H2O2
